Metabolic origins of non-photorespiratory CO2 release during photosynthesis: a metabolic flux analysis
The metabolic origins of non-photorespiratory CO2 release during photosynthesis: a metabolic flux analysis. Yuan Xu, et al. Plant Physiol. 2021 May;186(1):297-314. PMC8154043, F1

Metabolic network model of central metabolism with potential RL sources in photosynthetic C. sativa leaves. Metabolic network model with pathways including C3cycle, photorespiration, starch synthesis, and sucrose synthesis are shown in dotted lines. Plastidic, cytosolic, and mitochondrial pools are represented by (“.p”), (“.c”), and (“.m”). Irreversible reactions are shown with single-headed arrows and reversible reactions are shown with double-headed arrows. Three possible RL sources including the TCA cycle (blue), G6P/OPPP shunt (green), and fatty acid synthesis (red) pathway are shown. All remaining abbreviations are shown in .

Text mining of the figure suggests these Homo sapiens genes: PEPC, CIT, MAL
